phosphomannopentaose sulfate
organism not stated, Comparative Toxicogenomics Database, MeSH C120158

Phosphomannopentaose sulfate results in decreased activity of protein:
- HPSE (PMID 17121850)

Interactions in context:
- phosphomannopentaose sulfate inhibits the reaction [Heparin binds to FGF1 protein] (PMID 15632177)
- phosphomannopentaose sulfate inhibits the reaction [Heparin binds to FGF2 protein] (PMID 15632177)
- phosphomannopentaose sulfate inhibits the reaction [Heparin binds to VEGFA protein] (PMID 15632177)
